MNXR168548: reaction in the MetaNetX namespace

Reaction: a 1,2-diacyl-sn-glycerol (MNXM1108364) + an N-acylsphinganine-1-phosphocholine (MNXM726478) = a 1,2-diacyl-sn-glycero-3-phosphocholine (MNXM1364390) + an N-acylsphinganine (MNXM1364529)
Not balanced or not checked.

The same reaction in each source database:
- Rhea 44620: an N-acylsphinganine + a 1,2-diacyl-sn-glycero-3-phosphocholine = an N-acylsphinganine-1-phosphocholine + a 1,2-diacyl-sn-glycerol
